adenosylcobalamin biosynthesis from cobyrinate a,c -diamide II (PWY-5508)

Organism: Pseudomonas aeruginosa PAO1
Source: PAMDB

Proteins
cobalamin (5'-phosphate) synthase (cobV, PA1281); Bifunctional adenosylcobalamin biosynthesis protein cobU (cobU, PA1279); cob(I)alamin adenosyltransferase (cobO, PA1272); cobyric acid synthase (cobQ, PA1277)

Metabolites
Hydrogen ion; ATP; GTP; ADP; Water; Oxygen; phosphate; diphosphate; nicotinate; dialurate; 5,6-dimethylbenzimidazole; L-glutamate; Triphosphate; L-Glutamine; D-erythrose 4-phosphate; α-ribazole; (R)-1-amino-2-propanol O-2-phosphate; GMP; α-ribazole 5'-phosphate; β-nicotinate D-ribonucleotide; FMN; FMNH(2); cob(I)yrinate a,c-diamide; cob(II)yrinate a,c-diamide; adenosyl-cobyrinate a,c-diamide; adenosylcobyrate; coenzyme B12; adenosyl-cobinamide phosphate; adenosylcobinamide-GDP